Organism: Homo sapiens

Receptors in cell-cell communication lists:
CD5 (T-cell surface glycoprotein CD5): listed by ConnectomeDB2025, ICELLNET (via LIANA), ICELLNET v2, LIANA consensus, NicheNet v2; PMID 24950378, 8757302, 1711157, 8806810
SEMA4D (Semaphorin-4D): listed by Baccin 2019 (via LIANA), CellPhoneDB (via LIANA), NicheNet v2, OmniPath ligrecextra; most lists have ligand and receptor the other way round; PMID 11114375, 12882840
NCAM2 (Neural cell adhesion molecule 2): listed by Cellinker (via LIANA), NicheNet v2
CD6 (T-cell differentiation antigen CD6): listed by ConnectomeDB2025; PMID 39026665

Ligand: CD72
Protein name: B-cell differentiation antigen CD72